MNXR175596: nicotinate:cytochrome 6-oxidoreductase (hydroxylating)

Reaction: an oxidized cytochrome (MNXM168755) + nicotinate (MNXM274) + H2O (WATER) = a reduced cytochrome (MNXM169001) + 6-hydroxynicotinate (MNXM773)
Not balanced or not checked.
Compounds:
- an oxidized cytochrome (MNXM168755; metacycM:Oxidized-cytochromes), C34H32FeN4O4S2*2, charge -1, SMILES [*]SC(C)C1=C(C)C2=CC3=C(C(C)S[*])C(C)=C4C=C5C(C)=C(CCC(=O)[O-])C6=[N+]5[Fe-]5(N7C(=CC1=[N+]25)C(C)=C(CCC(=O)[O-])C7=C6)N43
- nicotinate (MNXM274; chebi:32544), C6H4NO2, charge -1, SMILES O=C([O-])C1=CN=CC=C1
- H2O (WATER; mnx:WATER), H2O, charge 0, SMILES [H]O[H]
- a reduced cytochrome (MNXM169001; metacycM:Reduced-cytochromes), C34H32FeN4O4S2*2, charge -2, SMILES [*]SC(C)C1=C(C)C2=CC3=C(C(C)S[*])C(C)=C4C=C5C(C)=C(CCC(=O)[O-])C6=[N+]5[Fe-2]5(N7C(=CC1=[N+]25)C(C)=C(CCC(=O)[O-])C7=C6)N43
- 6-hydroxynicotinate (MNXM773; chebi:57664), C6H4NO3, charge -1, SMILES O=C([O-])C1=CC=C(O)N=C1
EC numbers: 1.17.2.1 (nicotinate dehydrogenase (cytochrome))

The same reaction in each source database:
- ModelSEED rxn20273 (nicotinate:cytochrome 6-oxidoreductase (hydroxylating); NICOTINATE-DEHYDROGENASE-RXN.c; nicotinate dehydrogenase (cytochrome); nicotinate hydroxylase; nicotinic acid hydroxylase): H2O + Niacin + Oxidized-cytochromes = 2 H+ + 6-Hydroxynicotinate + Reduced-cytochromes
- ModelSEED rxn20274 (nicotinate:cytochrome 6-oxidoreductase (hydroxylating); NICOTINATE-DEHYDROGENASE-RXN.e; nicotinate dehydrogenase (cytochrome); nicotinate hydroxylase; nicotinic acid hydroxylase): H2O + Niacin + Oxidized-cytochromes = 2 H+ + 6-Hydroxynicotinate + Reduced-cytochromes
